Relations of Homo sapiens CX3CL1 in Comparative Toxicogenomics Database, through Pathway Commons
Pathway Commons computed the links between genes from records about chemicals. Many just mean that two genes share a chemical or a treatment in the cited papers.

CX3CL1 catalyses a step that precedes the step catalysed by AGT [PMID 18292196, 28235592]; AKR1C2 [PMID 11158055, 18292196]; AKR1C3 [PMID 18292196, 19010312, 20036328, 25463305]; AKR1C4 [PMID 11158055, 18292196]; AKR1D1 [PMID 18292196, 18624455]; CGA [PMID 18292196, 18401014, 19228890, 19603415, 20610540, 25016925 and 3 more]; CXCL8 [PMID 15780010, 18292196]; FSHB [PMID 15967414, 16837613, 17954979, 18292196, 19228890, 20660033 and 2 more]; INHBA [PMID 18292196, 20660033]; LHB [PMID 15525572, 15967414, 16303614, 16522735, 17379658, 17760987 and 8 more]; SRD5A1 [PMID 18292196, 23183084, 25463305]; TGFB1 [PMID 18292196, 18635743].
CX3CL1 changes the state of ABCG5 [PMID 17055487, 18292196]; ABCG8 [PMID 17055487, 18292196]; AHR [PMID 10478797, 18292196]; AR [PMID 12676605, 17021048, 17804755, 18292196, 20438827]; BID [PMID 18292196, 22615136, 23482746]; CASP3 [PMID 18292196, 23482746]; CDK2 [PMID 18292196, 18850315]; CDKN1A [PMID 18292196, 18850315]; CDKN1B [PMID 18292196, 18850315]; CHRNA4 [PMID 11517245, 18292196]; CHRNB2 [PMID 11517245, 18292196]; CRH [PMID 18292196, 20702571]; CRHR1 [PMID 18292196, 20702571]; CYP17A1 [PMID 14522586, 18292196]; CYP2C9 [PMID 18292196, 21768169]; EDN1 [PMID 18292196, 21795739]; ESR2 [PMID 18292196, 19913605]; FOXO1 [PMID 18292196, 21768169]; G6PC1 [PMID 18292196, 21768169]; GH1 [PMID 15772906, 18292196]; GNRH1 [PMID 10566683, 18292196]; HNF4A [PMID 18292196, 21768169]; HSD17B10 [PMID 18292196, 25526675]; IGF1 [PMID 15809018, 18292196]; IGFBP1 [PMID 18292196, 20085912, 26604029].
CX3CL1 changes the state of IGFBP2 [PMID 15809018, 18292196]; IGFBP3 [PMID 15809018, 18292196]; IL11 [PMID 18292196, 20074812]; IL12A [PMID 18292196, 20130130]; IL12B [PMID 18292196, 20130130]; IL6 [PMID 16134523, 17000234, 18292196, 22546503]; INHBA [PMID 17636213, 18292196]; LEP [PMID 16048798, 18292196]; MMP3 [PMID 16009159, 18292196]; MMP7 [PMID 16009159, 18292196]; NCOA1 [PMID 18292196, 21768169]; NR1I2 [PMID 14613717, 16054614, 18292196, 21291553]; NR1I3 [PMID 18292196, 21768169]; NR3C1 [PMID 16507850, 17509631, 18060946, 18292196]; ORM1 [PMID 8946472, 16901474, 18292196]; ORM2 [PMID 8946472, 18292196]; PCK1 [PMID 18292196, 21768169]; PGR [PMID 1544902, 4375319, 7414049, 14579009, 14667981, 15189034 and 9 more]; PRL [PMID 18292196, 20074812, 26604029, 32004626]; PTK2 [PMID 18292196, 21933904, 23482746]; SHBG [PMID 18292196, 25349334]; TGFB1 [PMID 16403803, 18292196]; VEGFA [PMID 16888808, 18292196].
CX3CL1 controls production of progesterone [PMID 18292196].
CX3CL1 has its expression controlled by IL1B; NOG [PMID 27188386]; TGFB1 [PMID 30165855]; TNF.
CX3CL1 is affected by 1,1,1-Trichloro-2-(o-chlorophenyl)-2-(p-chlorophenyl)ethane [PMID 18204070]; 17beta-estradiol [PMID 30165855, 31614463]; 2,3,7,8-tetrachlorodibenzodioxine [PMID 19933214, 22298810, 28351761]; 2,3-dimethoxynaphthalene-1,4-dione [PMID 17547211]; 2-(2-amino-3-methoxyphenyl)chromen-4-one [PMID 19132243]; 2-methylcholine [PMID 21179406]; 3,3',4,4',5-pentachlorobiphenyl [PMID 23196670, 28351761]; 8-Br-cAMP [PMID 22079614]; Arsenic Trioxide [PMID 17547211]; BKM120 [PMID 36139627]; Glucose [PMID 19132243, 31655124]; N(alpha)-methyl-L-tryptophan [PMID 31054353]; N-benzyloxycarbonyl-L-leucyl-L-leucyl-L-leucinal [PMID 11698246]; N-nitrosodimethylamine [PMID 17547211]; Resveratrol [PMID 16614140, 23224687, 23557933]; Rosiglitazone [PMID 19850645]; S-(1,2-dichlorovinyl)-L-cysteine [PMID 35811015]; SB 203580 [PMID 19132243]; acetylsalicylic acid [PMID 19493461]; aflatoxin B1 [PMID 20106945]; all-trans-retinoic acid [PMID 20488242, 23724009]; aripiprazole [PMID 31476115]; aristolochic acid A [PMID 33212167]; benzo[a]pyrene [PMID 21569818, 27901495, 28351761]; bisphenol A [PMID 30903817, 35341816].
CX3CL1 is affected by caffeine [PMID 35688186]; cannabidiol [PMID 31250491]; cannabinoid [PMID 31250491]; chromium atom [PMID 17547211]; clofibrate [PMID 19132243]; copper(II) sulfate [PMID 19549813]; cyclosporin A [PMID 20106945, 25562108]; deoxynivalenol [PMID 22846391, 23326479]; dioxygen [PMID 17476338]; dorsomorphin [PMID 27188386]; doxorubicin [PMID 29803840]; enzacamene [PMID 30597193]; fenofibrate [PMID 19132243]; fructose [PMID 31655124]; ibuprofen [PMID 17070997]; lead(0) [PMID 28903495]; lipopolysaccharide [PMID 26582142, 32800949, 35811015]; mifepristone [PMID 17584828]; nickel atom [PMID 14575637]; nickel dichloride [PMID 17312168]; ozone [PMID 31476115]; p-cresol [PMID 16954166]; panobinostat [PMID 26272509, 27188386]; paracetamol [PMID 29067470, 33387578]; phenobarbital [PMID 19159669].
CX3CL1 is affected by phorbol 13-acetate 12-myristate [PMID 19850645]; potassium dichromate [PMID 17547211]; quercetin [PMID 21632981]; rofecoxib [PMID 17070997]; sodium arsenite [PMID 29301061]; sotorasib [PMID 36139627]; sunitinib [PMID 31533062]; temozolomide [PMID 31758290]; trametinib [PMID 36139627]; trichostatin A [PMID 14575637]; triclosan [PMID 30510588]; tris(2-butoxyethyl) phosphate [PMID 29024780]; valproic acid [PMID 21427059, 23179753, 25979313, 29154799]; zoledronic acid [PMID 24714768].